CPD-17768 (cpd37207) in ModelSEED biochemistry

formula C43H87O6PR, charge -1; SMILES *OP(=O)([O-])OC[C@H](COCC[C@H](C)CCC[C@H](C)CCC[C@H](C)CCCC(C)C)OCC[C@H](C)CCC[C@H](C)CCC[C@H](C)CCCC(C)C

Synonyms: a 2,3-bis-O-phytanyl-sn-glycero-phospholipid; a 2,3-bis-O-phytanyl-sn-glycerol 1-phospholipid

MetaCyc CPD-17768; ChEBI 138139

Consumed in:
- 16 Oxidized-ferredoxins + CPD-17768 <=> 16 H+ + 16 Reduced-ferredoxins + CPD-17767 (rxn41139, EC 1.3.7.11)
- CPD-17768 + 8 oxidized 2[4Fe-4S]-[ferredoxin] <=> 16 H+ + CPD-17767 + 8 reduced 2[4Fe-4S]-[ferredoxin] (rxn53683)
- 8 Sulfur-Acceptors + CPD-17768 <=> 16 H+ + 8 Donor-H2 + CPD-17767 (rxn55671)